Glycolysis in Thermoplasma acidophilum (strain ATCC 25905 / DSM 1728 / JCM 9062 / NBRC 15155 / AMRC-C165)

Class: Carbohydrate degradation

Member: D-glyceraldehyde dehydrogenase (NADP(+)), gene Ta0809, UniProt Q9HK01, EC 1.2.1.89
  D-glyceraldehyde + NADP(+) + H2O = (R)-glycerate + NADPH + 2 H(+) [RHEA:40163] PMID:16458304, PMID:16566751
  Regulation: Inhibited by calcium, cadmium, copper and mercury ions. Stable for 2 hours at 60 degrees Celsius but activity is decreased to less than 50 percent within 20 minutes at 80 degrees Celsius. Two folds activity enhancement in the presence of 1 mM glutathione, DTT, or 2-mercaptoethanol. Complete activity inhibition by thiol-modifying reagents such as p-chloromercuribenzoic acid or p-hydroxy-mercuribenzoic acid.
  Evidence for the pathway: curator inference (PMID:16566751)

Sub-pathway: D-glyceraldehyde 3-phosphate from glycerone phosphate
Step 1 of 1: Triosephosphate isomerase, gene tpiA (Ta0313), UniProt Q9HLB6, EC 5.3.1.1
  D-glyceraldehyde 3-phosphate = dihydroxyacetone phosphate [RHEA:18585]
  Location: Cytoplasm
  Evidence for the pathway: by sequence model

Sub-pathway: pyruvate from D-glyceraldehyde 3-phosphate
Step 1 of 5: Glyceraldehyde-3-phosphate dehydrogenase, gene gap (Ta1103), UniProt Q9HJ69, EC 1.2.1.59
  D-glyceraldehyde 3-phosphate + phosphate + NADP(+) = (2R)-3-phospho-glyceroyl phosphate + NADPH + H(+) [RHEA:10296]
  D-glyceraldehyde 3-phosphate + phosphate + NAD(+) = (2R)-3-phospho-glyceroyl phosphate + NADH + H(+) [RHEA:10300]
  Location: Cytoplasm
  Evidence for the pathway: by sequence model
Step 2 of 5: Phosphoglycerate kinase, gene pgk (Ta1075), UniProt Q9HJ95, EC 2.7.2.3
  (2R)-3-phosphoglycerate + ATP = (2R)-3-phospho-glyceroyl phosphate + ADP [RHEA:14801]
  Location: Cytoplasm
Step 3 of 5: 2,3-bisphosphoglycerate-dependent phosphoglycerate mutase, gene Ta1347, UniProt Q9HIJ2, EC 5.4.2.11
  (2R)-2-phosphoglycerate = (2R)-3-phosphoglycerate [RHEA:15901]
  Function: Catalyzes the interconversion of 2-phosphoglycerate and 3-phosphoglycerate.
Step 3 of 5: 2,3-bisphosphoglycerate-independent phosphoglycerate mutase, gene apgM (Ta0413), UniProt Q9HL27, EC 5.4.2.12
  (2R)-2-phosphoglycerate = (2R)-3-phosphoglycerate [RHEA:15901]
  Function: Catalyzes the interconversion of 2-phosphoglycerate and 3-phosphoglycerate.
  Evidence for the pathway: by sequence model
Step 4 of 5: Enolase, gene eno (Ta0882), UniProt Q9HJT1, EC 4.2.1.11
  (2R)-2-phosphoglycerate = phosphoenolpyruvate + H2O [RHEA:10164]
  Cofactors: Mg(2+)
  Location: Cytoplasm. Secreted. Cell surface
  Function: Catalyzes the reversible conversion of 2-phosphoglycerate (2-PG) into phosphoenolpyruvate (PEP). It is essential for the degradation of carbohydrates via glycolysis.
  Evidence for the pathway: by sequence model
Step 5 of 5: Pyruvate kinase, gene Ta0896, UniProt P32044, EC 2.7.1.40
  pyruvate + ATP = phosphoenolpyruvate + ADP + H(+) [RHEA:18157]
  Cofactors: Mg(2+), K(+)
